SNR24 (SGD:S000007501)
Organism: Saccharomyces cerevisiae S288C
Type: Gene Ontology causal activity model

Annotated activities:
- SNR24 acts in rRNA methylation [mutant phenotype: PMID 8674114]
- SNR24 has rRNA 2'-O-ribose methylation guide activity [mutant phenotype: PMID 8674114]
Other statements:
- SNR24 (located in nucleolus) [curator inference: PMID 8674114]
- SNR24 (part of box C/D methylation guide snoRNP complex) [physical interaction: PMID 10733567]